Pathway figure: Pathway for staphyloxanthin biosynthesis (in S
Paper: Phosphonosulfonates Are Potent, Selective Inhibitors of Dehydrosqualene Synthase and Staphyloxanthin Biosynthesis in Staphylococcus aureus. Yongcheng Song, et al. J Med Chem. ;52(4):976-988. PMC2765255, F1
Text mining of the figure suggests these Homo sapiens genes: MATN1

Caption: (A) Pathway for staphyloxanthin biosynthesis (in S. aureus). (B) Pathway for cholesterol biosynthesis. Each biosynthetic pathway is thought to involve initial formation of presqualene diphosphate, catalyzed by CrtM (S. aureus) or squalene synthase. In the bacterium, the NADPH reduction step is absent, resulting in production of dehydrosqualene.
